Heme A biosynthesis in Gluconacetobacter diazotrophicus (strain ATCC 49037 / DSM 5601 / CCUG 37298 / CIP 103539 / LMG 7603 / PAl5)

Class: Porphyrin-containing compound metabolism

Sub-pathway: heme A from heme O
Step 1 of 1: Heme A synthase, gene ctaA (GDI1341), UniProt A9HEV3, EC 1.17.99.9
  Fe(II)-heme o + 2 A + H2O => Fe(II)-heme a + 2 AH2 [RHEA:63388]
  Cofactors: heme b
  Location: Cell membrane; Multi-pass membrane protein
  Function: Catalyzes the conversion of heme O to heme A by two successive hydroxylations of the methyl group at C8. The first hydroxylation forms heme I, the second hydroxylation results in an unstable dihydroxymethyl group, which spontaneously dehydrates, resulting in the formyl group of heme A.
  Evidence for the pathway: by sequence model
